D(3) dopamine receptor (gene DRD3, UniProt P35462, HMDBP10806, locus 3q13.3); also called Dopamine D3 receptor

Organism: Homo sapiens
Location: Cell membrane; Multi-pass membrane protein
General function: Involved in G-protein coupled receptor protein signaling pathway
Specific function: This is one of the five types (D1 to D5) of receptors for dopamine. The activity of this receptor is mediated by G proteins which inhibit adenylyl cyclase. Promotes cell proliferation
Domains: 7tm_1 (PF00001)

Associated metabolites:
Olanzapine; Dopamine (PMID 17301410); Ziprasidone (PMID 17139284, 17016423); Cabergoline (PMID 18691132, 10641988, 18992242); Ropinirole (PMID 11752352, 18691132, 10641988); Sulpiride (PMID 19795811, 18973551); Remoxipride (PMID 11325388); Pramipexole (PMID 11752352, 18691132, 10641988); Haloperidol (PMID 7520908, 19496999, 18831971, 16123775, 9536001); Lisuride (PMID 18691132); Apomorphine (PMID 11752352); Pimozide (PMID 8301582); Domperidone (PMID 8301582); Pergolide (PMID 18691132, 10641988, 1683537); Bromocriptine (PMID 18691132, 10641988); L-Dopa (PMID 18549347, 11978145, 9633680); Aripiprazole (PMID 17848919); Chlorprothixene (PMID 17139284, 17016423, 1830565); Paliperidone (PMID 7520908, 7531353); Yohimbine (PMID 10611634); Methotrimeprazine (PMID 15701205); Rotigotine (PMID 18691132); Amisulpride (PMID 12404702, 16696579, 11873706)

Gene Ontology:
Component: cell part; membrane part; intrinsic to membrane; integral to membrane
Function: molecular transducer activity; dopamine receptor activity; g-protein coupled amine receptor activity; g-protein coupled receptor activity; transmembrane receptor activity; receptor activity; signal transducer activity
Process: g-protein coupled receptor protein signaling pathway; cell surface receptor linked signaling pathway; signaling pathway; signaling

References:
PMID 15489334, PMID 10391209, PMID 2129115, PMID 8415635, PMID 7961889, PMID 19520868, PMID 9034004, PMID 16650084, PMID 16809426